Pathway figure: LncRNAs regulate CRC metastasis through protein binding
Paper: The Emerging Landscape of Long Non-Coding RNAs in Colorectal Cancer Metastasis. Zhiming Liao, et al. Front Oncol. 2021;11:641343. PMC7947863, F2
Text mining of the figure suggests these Homo sapiens genes: RPPH1, SNHG6, SLCO4A1-AS1, CASC11, TUBB3, HNRNPA2B1, SIAH1, HNRNPK, CTNNB1, FBXO45, MTOR, ETS1, ZEB1

Caption: LncRNAs regulate CRC metastasis through protein binding. (A) lncRNA RPPH1 interacts with β-III tubulin (TUBB3) to prevent its ubiquitination and induces epithelial-mesenchymal transformation (EMT) of CRC; (B) lncRNA SNHG6 activates the endogenous colorectal cancer invasion pathway by down-regulating the expression of phosphoinositol 3-kinase (PI3K)/protein kinase B (AKT)/rapamycin mechanical target (mTOR); (C) lncRNA SlCO4a1-AS1 stabilized β-catenin by impairing the interaction of β-catenin with GSKβ, thereby activating Wnt/β-catenin signaling in CRC cells; (D) lncRNA CASC11 promotes CRC cell proliferation and metastasis by interacting with hnRNP-K protein and activating the WNT/β-catenin signaling; (E) lncRNA RP11 is involved in the CRC development by forming the RP11/hnRNPA2B1/mRNA complex, which accelerates the mRNA degradation of two E3 ligases Siah1 and Fbxo45 and prevents the proteasomal degradation of Zeb1 to increase its nuclear accumulation.
